# ABCC4 substrate
KEGG drug group DG02920

## Class
* Transporter substrate

## Members
* Furosemide
* D00331  Furosemide (JP18/USP/INN)  <JP/US>
* D07999  Sodium furosemide
* D08001  Furosemide diolamine
* Topotecan
* D08618  Topotecan (BAN)
* D02168  Topotecan hydrochloride (USAN); Nogitecan hydrochloride (JAN)  <JP/US>
